CD101: pathway-derived functional interactions
Reactome functional interaction network. Organism: Homo sapiens.

CD101 inhibits (-) [inhibition] CD247, CD3D, CD3E, CD3G, CD4, GRAP2, HLA-DPA1, HLA-DPB1, HLA-DQA1, HLA-DQA2, HLA-DQB1, HLA-DQB2, HLA-DRA, HLA-DRB1, HLA-DRB3, HLA-DRB4, HLA-DRB5, ITK, LAT, LCK, LCP2, PLCG1, TRAC, TRAV19, TRAV29DV5, TRAV8-4, TRBC1, TRBV12-3, TRBV7-9, ZAP70.